Cell signaling pathway scheme of metabolic alterations due to Zika virus infection
Corrigendum: Serum Metabolic Alterations upon Zika Infection. Carlos F. O. R. Melo, et al. Front Microbiol. 2017;8:2373. PMC5713154, Figure 4

Cell signaling pathway scheme of metabolic alterations due to Zika virus infection. The scheme shows the cell response, attempting to control the viral infection, with Ang I or II, Ang 1-9 and Ang 1-7 signaling to inhibit autophagy process, which would lead to decreased viral replication. It is also possible to see the close participation of lipids PI, PIP2 and PIP3 as key players in this process, all of which were elected as biomarkers. The scheme also shows the inhibition of AKT by the viral proteins of ZIKV (solid and dashed red lines), which culminates in the activation of autophagy, so that replication can occur. In a parallel mechanism, it is possible to see that the same pathway is responsible for the inhibition of neurogenesis. Ang I / II, Angiotensin I / II; Ang 1-9, Angiotensin 1-9; Ang 1-7, Angiotensin 1-7; MAS1, MAS receptor; PI, 1-Phosphatidyl-D-myo-inositol; PIP, Phosphatidylinositol 5-phosphate; PIP2, Phosphatidylinositol-4,5-bisphosphate; PIP3, Phosphatidylinositol-3,4,5-trisphosphate; PDK1, 3-phosphoinositide-dependent protein kinase 1; AKT, AKT serine/threonine kinase 3; mTOR, mechanistic target of rapamycin (atypical serine/threonine kinase); PIKFYVE, 1-phosphatidylinositol-3-phosphate 5-kinase; PIP4K, phosphatidylinositol-5-phosphate 4-kinase type 2 alpha; PIK3C, phosphoinositide-3-kinase regulatory subunit 5; PIK3, phosphoinositide-3-kinase regulatory; ACE2, angiotensin-converting enzyme 2; CTSA, carboxypeptidase C; CPA3, carboxypeptidase A3; ACE, angiotensin-converting enzyme; MME, Neprilysin.

Text mining of the figure suggests these Homo sapiens genes: PIK3CB, MTOR, PIK3CA, ACE2, PDK1, PIK3R4, MME, CTSA, MAS1, PIK3R5, PIK3R6, AKT3, PIK3CG, PIK3CD, ACE, PIKFYVE, CPA3, PIK3R3, AKT2, AKT1
